Organism: Bos taurus
Type: enzyme
EC: 6.4.1.3
General function: Involved in ATP binding

## Reactions
3-Methylcrotonyl-CoA + Adenosine triphosphate + Hydrogen carbonate => 3-Methylglutaconyl-CoA + ADP
Propionyl-CoA + Adenosine triphosphate + Hydrogen carbonate => S-Methylmalonyl-CoA + ADP + Hydrogen phosphate
Propionyl-CoA + Hydrogen carbonate + Adenosine triphosphate => S-Methylmalonyl-CoA + ADP + Hydrogen

## Pathways
Metabolic intermediate metabolism; Propanoate Metabolism (SMP0087248); Propanoyl-CoA degradation; Succinyl-CoA from propanoyl-CoA: step 1/3; Threonine and 2-Oxobutanoate Degradation (SMP0087262); Valine, Leucine, and Isoleucine Degradation (SMP0087234)

## Associated metabolites
Propionyl-CoA; ADP; S-Methylmalonyl-CoA

Protein: Propionyl-CoA carboxylase beta chain, mitochondrial (gene PCCB, UniProt Q2TBR0, BMDBP00253, locus 1q31-q36)